Caption: OX40/OX40L Axis. These molecules belong to the tumor necrosis factor (TNF) α receptor superfamily. OX40 (CD134) is a costimulatory molecule expressed on activated T cells, including both effector T cells and Tregs. OX40 displays a dual function in health and disease. Under physiological conditions, it modulates Tregs to maintain immune balance and prevent autoimmunity. In contrast, in AD, OX40 activation impairs Treg function, allowing inflammatory processes to persist unchecked. Its expression begins 24–72 h after T cells encounter an antigen, where it becomes essential for sustaining T cell activation and survival. The ligand for OX40, OX40L (CD134L/CD252), is expressed in various antigen-presenting cells (APCs) such as DCs, Langerhans cells, and macrophages. Additionally, activated B lymphocytes and T lymphocytes can also express OX40L, further amplifying immune responses through a positive feedback loop. Although OX40L expression is not constitutive, it can be induced via multiple pathways, including CD40 and TLR signaling, as well as cytokines like IL-18 and TSLP, which are released in response to barrier dysfunction or tissue damage. This pathway also facilitates the generation of memory T cells, ensuring rapid immune responses upon re-exposure to allergens [111]. From left to right: antigen presentation acts as the first signal in T cell activation. The interaction occurs between APCs—like DCs—and T cells (left panel). Once the T cell is activated, it begins to express OX40 (CD134), a costimulatory molecule. The APC expresses the ligand for OX40, known as OX40L (CD134L). The binding of OX40 to OX40L provides a second signal, which is critical for sustained T cell activation, clonal proliferation, and differentiation into effector subtypes (right panel)
Paper: From Pathways to Patients in Atopic Dermatitis: Advanced Systemic Therapies. Alvaro Prados-Carmona, et al. Int J Mol Sci. 2025 Dec;26(23). PMC12692597, F6
Pathway figure: OX40/OX40L Axis
